2-(2-amino-3-methoxyphenyl)-4H-1-benzopyran-4-one
Felis catus, Comparative Toxicogenomics Database, MeSH C093973

Interactions in context:
- 2-(2-amino-3-methoxyphenyl)-4H-1-benzopyran-4-one inhibits the reaction [eupatilin results in increased expression of HMOX1 protein] (PMID 18440740)
- 2-(2-amino-3-methoxyphenyl)-4H-1-benzopyran-4-one inhibits the reaction [Hydrogen Peroxide results in increased activity of MAPK1 protein] (PMID 15328380)
- 2-(2-amino-3-methoxyphenyl)-4H-1-benzopyran-4-one inhibits the reaction [Hydrogen Peroxide results in increased activity of MAPK3 protein] (PMID 15328380)
- 2-(2-amino-3-methoxyphenyl)-4H-1-benzopyran-4-one inhibits the reaction [eupatilin affects the localization of NFE2L2 protein] (PMID 18440740)
